Dimethoate
Agelena labyrinthica, Comparative Toxicogenomics Database, MeSH D004117

Dimethoate results in increased expression of protein:
- ANXA5 (PMID 16039166)
